# Sodium/potassium-transporting ATPase subunit beta-1 (gene ATP1B1, UniProt P05026, HMDBP01228, locus 1q24); also called Sodium/potassium-dependent ATPase subunit beta-1

Organism: Homo sapiens
Location: Membrane; Single-pass type II membrane protein
General function: Involved in sodium:potassium-exchanging ATPase activity
Specific function: This is the non-catalytic component of the active enzyme, which catalyzes the hydrolysis of ATP coupled with the exchange of Na(+) and K(+) ions across the plasma membrane. The beta subunit regulates, through assembly of alpha/beta heterodimers, the number of sodium pumps transported to the plasma membrane
Domains: Na_K-ATPase (PF00287)

## Pathways
3-Methylthiofentanyl Action Pathway (SMP00679); Acebutolol Action Pathway (SMP00296); Alfentanil Action Pathway (SMP00413); Alprenolol Action Pathway (SMP00297); Alvimopan Action Pathway (SMP00685); Amiloride Action Pathway (SMP00133); Amiodarone Action Pathway (SMP00665); Amlodipine Action Pathway (SMP00376); Anileridine Action Pathway (SMP00674); Arbutamine Action Pathway (SMP00664); Atenolol Action Pathway (SMP00298); Bendroflumethiazide Action Pathway (SMP00090); Benzocaine Action Pathway (SMP00392); Betaxolol Action Pathway (SMP00299); Bevantolol Action Pathway (SMP00668); Bisoprolol Action Pathway (SMP00300); Blue diaper syndrome (SMP00583); Bopindolol Action Pathway (SMP00657); Bumetanide Action Pathway (SMP00088); Bupivacaine Action Pathway (SMP00393); Bupranolol Action Pathway (SMP00670); Buprenorphine Action Pathway (SMP00684); Carfentanil Action Pathway (SMP00414); Carteolol Action Pathway (SMP00658); Carvedilol Action Pathway (SMP00367); Chloroprocaine Action Pathway (SMP00394); Chlorothiazide Action Pathway (SMP00078); Chlorthalidone Action Pathway (SMP00122); Citalopram Action Pathway (SMP00424); Cocaine Action Pathway (SMP00395); Codeine Action Pathway (SMP00405); Cyclothiazide Action Pathway (SMP00103); Cystinuria (SMP00723); Desipramine Action Pathway (SMP00423); Dezocine Action Pathway (SMP00676); Dibucaine Action Pathway (SMP00396); Dihydromorphine Action Pathway (SMP00689); Diltiazem Action Pathway (SMP00359); Dimethylthiambutene Action Pathway (SMP00680); Diphenoxylate Action Pathway (SMP00675); Disopyramide Action Pathway (SMP00325); Dobutamine Action Pathway (SMP00662); Epinephrine Action Pathway (SMP00661); Eplerenone Action Pathway (SMP00135); Escitalopram Action Pathway (SMP00425); Esmolol Action Pathway (SMP00301); Ethacrynic Acid Action Pathway (SMP00097); Ethylmorphine Action Pathway (SMP00681); Felodipine Action Pathway (SMP00377); Fentanyl Action Pathway (SMP00415); Flecainide Action Pathway (SMP00331); Fluoxetine Action Pathway (SMP00426); Fosphenytoin (Antiarrhythmic) Action Pathway (SMP00326); Furosemide Action Pathway (SMP00115); Glucose Transporter Defect (SGLT2) (SMP00184); Hartnup Disorder (SMP00189); Heroin Action Pathway (SMP00407); Hydrochlorothiazide Action Pathway (SMP00100); Hydrocodone Action Pathway (SMP00411); Hydroflumethiazide Action Pathway (SMP00108); Hydromorphone Action Pathway (SMP00410); Ibutilide Action Pathway (SMP00332); Iminoglycinuria (SMP00193); Imipramine Action Pathway (SMP00422); Indapamide Action Pathway (SMP00110); Isoprenaline Action Pathway (SMP00663); Isradipine Action Pathway (SMP00378); Ketobemidone  Action Pathway (SMP00690); Kidney Function (SMP00483); Labetalol Action Pathway (SMP00368); Lactose Degradation (SMP00457); Lactose Intolerance (SMP00458); Levallorphan Action Pathway (SMP00683); Levobunolol Action Pathway (SMP00666); Levobupivacaine Action Pathway (SMP00397); Levomethadyl Acetate Action Action Pathway (SMP00677); Levorphanol Action Pathway (SMP00673); Lidocaine (Antiarrhythmic) Action Pathway (SMP00328); Lidocaine (Local Anaesthetic) Action Pathway (SMP00398); Lysinuric Protein Intolerance (SMP00197); Lysinuric protein intolerance (LPI) (SMP00585); Mepivacaine Action Pathway (SMP00399); Methadone Action Pathway (SMP00408); Methadyl Acetate Action Pathway (SMP00678); Methyclothiazide Action Pathway (SMP00081); Metipranolol Action Pathway (SMP00667); Metolazone Action Pathway (SMP00105); Metoprolol Action Pathway (SMP00302); Mexiletine Action Pathway (SMP00329); Morphine Action Pathway (SMP00406); Muscle/Heart Contraction (SMP00588); Nadolol Action Pathway (SMP00303); Nalbuphine Action Pathway (SMP00691); Naloxone Action Pathway (SMP00688); Naltrexone Action Pathway (SMP00687); Nebivolol Action Pathway (SMP00366); Nicotine Action Pathway (SMP00431); Nifedipine Action Pathway (SMP00379); Nimodipine Action Pathway (SMP00380); Nisoldipine Action Pathway (SMP00381); Nitrendipine Action Pathway (SMP00382); Oxprenolol Action Pathway (SMP00304); Oxybuprocaine Action Pathway (SMP00400); Oxycodone Action Pathway (SMP00409); Oxymorphone Action Pathway (SMP00412); Penbutolol Action Pathway (SMP00305); Pentazocine Action Pathway (SMP00686); Phenytoin (Antiarrhythmic) Action Pathway (SMP00327); Pindolol Action Pathway (SMP00306); Polythiazide Action Pathway (SMP00080); Practolol Action Pathway (SMP00669); Prilocaine Action Pathway (SMP00401); Procainamide (Antiarrhythmic) Action Pathway (SMP00324); Procaine Action Pathway (SMP00402); Proparacaine Action Pathway (SMP00403); Propoxyphene Action Pathway (SMP00672); Propranolol Action Pathway (SMP00307); Quinethazone Action Pathway (SMP00091); Quinidine Action Pathway (SMP00323); Remifentanil Action Pathway (SMP00416); Ropivacaine Action Pathway (SMP00404); Sotalol Action Pathway (SMP00660); Spironolactone Action Pathway (SMP00134); Sufentanil Action Pathway (SMP00417); Timolol Action Pathway (SMP00659); Tocainide Action Pathway (SMP00330); Torsemide Action Pathway (SMP00118); Tramadol Action Action Pathway (SMP00671); Trehalose Degradation (SMP00467); Triamterene Action Pathway (SMP00132); Trichlormethiazide Action Pathway (SMP00121); Verapamil Action Pathway (SMP00375)

## Associated metabolites
Sodium; Adenosine triphosphate; Magnesium; Potassium; ADP; Phosphate; Water

## Gene Ontology
Component: cell part; membrane
Function: transporter activity; transmembrane transporter activity; substrate-specific transmembrane transporter activity; ion transmembrane transporter activity; cation transmembrane transporter activity; inorganic cation transmembrane transporter activity; monovalent inorganic cation transmembrane transporter activity; potassium ion transmembrane transporter activity; potassium-transporting atpase activity; sodium:potassium-exchanging atpase activity
Process: metabolic process; nitrogen compound metabolic process; cellular nitrogen compound metabolic process; nucleobase, nucleoside, nucleotide and nucleic acid metabolic process; nucleobase, nucleoside and nucleotide metabolic process; nucleoside phosphate metabolic process; nucleotide metabolic process; purine nucleotide metabolic process; purine nucleotide biosynthetic process; purine nucleoside triphosphate biosynthetic process; purine ribonucleoside triphosphate biosynthetic process; establishment of localization; transport; ion transport; cation transport; monovalent inorganic cation transport; potassium ion transport; atp biosynthetic process; sodium ion transport

## References
PMID 19159218, PMID 19349973, PMID 15489334, PMID 16710414, PMID 12754519, PMID 3008098, PMID 2559024, PMID 7536695, PMID 2555225